Increase, Mutations leads to Increase, Heritable mutations in offspring
Key event relationship 202, AOP-Wiki
Upstream event: Increase, Mutations
Downstream event: Increase, Heritable mutations in offspring

Taxa (evidence): mouse (high), human (high)

Part of:
- Alkylation of DNA in male pre-meiotic germ cells leading to heritable mutations (AOP 15)

Description:
If a mutation arises in spermatogonial stem cells and does not influence cellular function, the mutation can become fixed and/or propagated within the stem cell population. Mutations that do not affect sperm maturation will persist through the succeeding stages of spermatogenesis and will be found in the mature sperm of the organism throughout its reproductive lifespan. Mutations can also occur in differentiating spermatogonia; however, once the sperm generated by these dividing spermatogonia are ejaculated there will be no ‘record’ of the induced mutation. Mutations that impair spermatogenesis or the viability of the cell will be lost via apoptosis and cell death, potentially contributing to decreased fertility. Mutations that do not impact sperm motility, morphology or ability to penetrate the zona pellucida (or other important sperm parameters), and that are present in mature sperm, may be transmitted to the egg resulting in the development of an offspring with a mutation. Thus, increased incidence of mutations in germ cells leads to increased incidence of mutations in the offspring. There is a great deal of evidence demonstrating that exposure to a variety of DNA alkylating agents induces mutations in male spermatogenic cells.

Biological plausibility:
Evolution requires heritable mutations that are transmitted to offspring via parental gametes. This is the primary mechanism by which an offspring would have a sequence variant in every single one of its cells that is not found in its parents. Indeed, as stated in a recent review in Science by Shendura and Aikey "Germline mutations are the principal cause of heritable disease and the ultimate source of evolutionary change." Thus, this KER is supported by substantive understanding of genetics and evolution, with heritable germ cell mutations forming the basis for the selective evolution of species.
In addition, in toxicology, a large body of literature demonstrates that exposure to specific genotoxic chemicals during pre-meiotic stages of spermatogenesis leads to mutations in both the sperm and the offspring, supporting that mutations occurring in sperm fertilize the egg and result in offspring with mutations (reviewed in Demarini 2012; Marchetti and Wyrobek 2005; Yauk et al. 2012). Indeed, ENU is used as a tool in genetics to create offspring carrying mutations for the purposes of understanding gene function ( e.g., http://www.riken.jp/en/research/labs/brc/mutagen_genom). In these studies, male mice are mutagenized by exposure to ENU and mated to females. The offspring of these males have a much higher incidence of mutation; the function of new mutations occurring in genes in these offspring is used to study gene function.
Thus, overall this KER is biologically plausible and widely understood.

Empirical evidence:
Identification of mutations in sperm requires the destruction of the sperm. Thus, tracking a mutated spermatogonial stem cell through to fertilization and characterization of the mutation in the offspring is not possible, and the empirical evidence to support this KER is weak. No single study has looked at the dose-response relationship of the same mutation endpoint in germ cells and offspring because technologies are not currently available to do this. We caution that comparing mutation rates across different genes or genetic loci is imprecise, because factors intrinsic to specific loci govern mutation rates (e.g., length, GC content, transcribed versus non-transcribed, coding versus non-coding, chromatin structure, DNA methylation, sequence, etc.).
Increased numbers of germ cell mutations occur in mature sperm 42+ days post-exposure in mice (indicating that mutations arose in pre-meiotic male germ cells). Mating in this time interval to produce offspring also results in increased incidence of mutation in the descendants of exposed males, indicating temporal concordance. By virtue of the required experimental designs, mutations measured in the offspring occur after the mutations in germ cells. For example, mutations identified in proteins via electrophoresis (a variation of the SLT test) are found in the offspring of male mice mated 10+ weeks post-exposure to ENU (Lewis et al. 1991). These inherited changes are the result of mutations in stem cells that persist through spermatogenesis and are transmitted to offspring.
The only assay that presently can measure mutations in both sperm and offspring is the tandem repeat mutation assay. A single study on one dose of radiation (1 Gy X-ray) against matched controls has shown that increases in mutation frequencies in exposed sperm are similar to the increases observed in the offspring of exposed males for tandem repeats (Yauk et al. 2002), suggesting that tandem repeat mutations in sperm are transmitted to offspring. Alkylating agents cause similar increases in tandem repeat mutations in both sperm and in the offspring through comparison across studies (Dubrova et al. 2008; Swayne et al. 2012; Vilarino-Guell et al. 2003), but dose-response studies have not been conducted. It is advisable that dose-response experiments in sperm for tandem repeats be conducted in the future to address this gap.
Many studies have shown the induction of transgene mutations recovered in mature sperm derived from toxicant-exposed pre-meiotic male germ cells in transgenic mutation reporter mice (e.g., Brooks and Dean 1997; Liegibel and Schmezer 1997; Mattison et al. 1997). One study measured transgene mutations in the offspring of mice exposed to three single i.p. doses of 100 mg/kg ENU (in 7 day intervals) (Barnett et al. 2002). Four inherited transgene mutations were found from 280 mice (confirmed in multiple somatic tissues), for a mutant frequency of 35.7 x 10E-5 per locus. There is no comparable study on the sperm of lacI transgenic mice, or a similar exposure in another transgenic strain for comparison. However, conversion of the per locus lacI offspring mutant frequency to per nucleotide reveals a mutant frequency of 3.31 x 10-7 per nucleotide. LacZ mutant frequencies for 150 mg/kg (half the exposure level of the lacI transgenic mice) exposures of MutaMouse males to ENU results in a per nucleotide mutation frequency ranging from 0.37 to 2.21 x 10E-7 (Liegibel and Schmezer 1997; van Delft and Baan 1995). Thus, the induced mutation frequency in sperm and offspring are within the same range, despite higher doses in the offspring study, supporting incidence concordance for these events.
Finally, it has been documented that DNA damage and mutation accumulates as human males age (reviewed in Paul and Robaire 2013), which is concordant with increased incidence of mutation in the offspring of ageing fathers (Kong et al. 2012; Sun et al. 2012). Comparison of the dose-response characteristics of this relationship is not possible because of differences in the mutagenic endpoints measured in sperm versus offspring.

Uncertainties and inconsistencies:
There are no inconsistencies in the data for this KER, although the data are limited. There is a possibility that mutations can arise in the early embryo instead of in the spermatogenic cells. However, given the study designs for this type of work (where > 42 days pass prior to sperm collection or mating – see OECD TG488 for the time-series required for transgene mutation analysis in sperm), it is unlikely that this contributes significantly. Limitations in technology currently prevent the analyses required to describe the incidence of mutations in sperm versus offspring, but this is a future research direction. It should be noted that the locations and types of mutations would influence the probably of transmission; this relationship has not been confirmed empirically and limits extrapolation across studies applying different endpoints.

Quantitative understanding:
Mutations conferring a selective disadvantage to sperm or to the embryo will not be measured in live born offspring and will be eliminated. Thus, mutation frequency in sperm should be equal to mutation rate derived by measuring mutations in the offspring for non-selective loci (as is seen in the rodent tandem repeat and transgene mutation examples described above); or, sperm mutation frequency should be greater than mutation rate measured by identifying mutations in the offspring. However, quantitative data to demonstrate this are lacking because of current technical limitations to study this. It is anticipated that improved models will be developed to predict the likely outcome of increased rates of heritable mutation from sperm mutation frequency data when more data are available from studies applying next generation sequencing technologies in sperm and pedigrees.

Taxonomic applicability:
Mutation is the underlying source of evolution and occurs in every species. Theoretically, any sexually reproducing organism (i.e., producing gametes) can acquire mutations in their gametes and transmit these to descendants. Thus, the present KER is relevant to any species producing sperm.

References:
Barnett, L.B., R.W. Tyl, B.S. Shane, M.D. Shelby and S.E. Lewis (2002), "Transmission of mutations in the lacI transgene to the offspring of ENU-treated Big Blue male mice", Environ. Mol. Mutagen., 40(4): 251-257.
Brooks, T.M. and S.W. Dean (1997), "The detection of gene mutation in the tubular sperm of Muta Mice following a single intraperitoneal treatment with methyl methanesulphonate or ethylnitrosourea", Mutat. Res., 388(2-3): 219-222.
Demarini, D.M. (2012), "Declaring the existence of human germ-cell mutagens", Environ. Mol. Mutagen., 53(3): 166-172.
Dubrova, Y.E., P. Hickenbotham, C.D. Glen, K. Monger, H.P. Wong and R.C. Barber (2008), "Paternal exposure to ethylnitrosourea results in transgenerational genomic instability in mice", Environ. Mol. Mutagen., 49(4): 308-311.
Kong, A., M.L. Frigge, G. Masson, S. Besenbacher, P. Sulem, G. Magnusson, S.A. Gudjonsson, A. Sigurdsson, A. Jonasdottir, W.S. Wong, G. Sigurdsson, G.B. Walters, S. Steinberg, H. Helgason, G. Thorleifsson, D.F. Gudbjartsson, A. Helgason, O.T. Magnusson, U. Thorsteinsdottir and K. Stefansson K. (2012), "Rate of de novo mutations and the importance of father's age to disease risk", Nature, 488(7412): 471-475.
Lewis, S.E., L.B. Barnett, B.M. Sadler and M.D. Shelby (1991), "ENU mutagenesis in the mouse electrophoretic specific-locus test, 1. Dose-response relationship of electrophoretically-detected mutations arising from mouse spermatogonia treated with ethylnitrosourea", 'Mutat. Res., 249(2): 311-315.
Liegibel, U.M. and P. Schmezer (1994), "Detection of the two germ cell mutagens ENU and iPMS using the LacZ/transgenic mouse mutation assay" Mutat. Res., 341(1):17-28.
Marchetti, F. and A.J. Wyrobek (2005), "Mechanisms and consequences of paternally-transmitted chromosomal abnormalities", Birth Defects Res C Embryo Today, 75(2): 112-129.
Mattison, J.D., L.B. Penrose and B. Burlinson (1997), "Preliminary results of ethylnitrosourea, isopropyl methanesulphonate and methyl methanesulphonate activity in the testis and epididymal spermatozoa of Muta Mice", Mutat. Res. 388(2-3): 123-7.
O'Brien, J.M., A. Williams, J. Gingerich, G.R. Douglas, F. Marchetti and C.L. Yauk (2013), "No evidence for transgenerational genomic instability in the F1 or F2 descendants of Muta™Mouse males exposed to N-ethyl-N-nitrosourea", Mutat Res., 741-742:11-7
Paul,C. and B. Robaire (2013), "Ageing of the male germ line", Nat. Rev. Urol., 10(4): 227-234.
Shendura, J. and M. Akey (2015), "The origins, determinants, and consequences of human mutations", Science, 349(6255): 1478-1483.
Sun, J.X., A. Helgason, G. Masson, S.S. Ebenesersdottir, H. Li, S. Mallick, S. Gnerre, N. Patterson, A. Kong, D. Reich and K. Stefansson (2012), "A direct characterization of human mutation based on microsatellites", Nat. Genet., 44(10): 1161-1165.
Swayne, B.G., A. Kawata, N.A. Behan, A. Williams, M.G. Wade, A.J. Macfarlane and C.L. Yauk (2012), "Investigating the effects of dietary folic acid on sperm count, DNA damage and mutation in Balb/c mice", Mutat. Res., 737(1-2): 1-7.
Vilarino-Guell, C., A.G. Smith and Y.E. Dubrova (2003), "Germline mutation induction at mouse repeat DNA loci by chemical mutagens", 'Mutat. Res., 526(1-2): 63-73.
Yauk, C.L., Y.E. Dubrova, G.R. Grant and A.J. Jeffreys (2002), "A novel single molecule analysis of spontaneous and radiation-induced mutation at a mouse tandem repeat locus", Mutat Res., 500(1-2): 147-156.
Yauk, C.L., L.J. Argueso, S.S. Auerbach, P. Awadalla, S.R. Davis, D.M. Demarini, G.R. Douglas, Y.E. Dubrova, R.K. Elespuru, T.M. Glover, B.F. Hales , M.E. Hurles, C.B. Klein, J.R. Lupski, D.K. Manchester, F. Marchetti, A. Montpetit, J.J. Mulvihill, B. Robaire, W.A. Robbins, G.A. Rouleau, D.T. Shaughnessy, C.M. Somers, J.G. Taylor 6th, J. Trasler, M.D. Waters, T.E. Wilson, K.L. Witt and J.B. Bishop (2013), "Harnessing genomics to identify environmental determinants of heritable disease" Mutation Research, 752(1): 6-9.